ath-miR172d-3p
Arabidopsis thaliana, miRTarBase

Repressed targets (1):
- AP2, Integrase-type DNA-binding superfamily protein: 5'RACE (Functional MTI (Weak)), PMID 12586064
